Curated chemical-gene interactions, Comparative Toxicogenomics Database
Organism: Homo sapiens

The compound results in increased activity of protein:
- CFTR (PMID 15685210)
- VWF (PMID 2738447)

The compound results in increased secretion of protein:
- VWF (PMID 1837767)

Interactions in context:
- the compound binds to and results in increased activity of AVPR2 protein (PMID 15685210)

Effects on cell and tissue processes:
- the compound results in decreased positive regulation of urine volume, in Urine (PMID 10233563, 8470725, 9839577)

Compound: Deamino Arginine Vasopressin (MeSH D003894)
